Text mining of the figure suggests these Homo sapiens genes: CAT, BAGE, ACE, ME1, PGR, BAD, MEST, CDK2, ATM, FAS, NEDE, SIVA1, PERP, AIFM2, PTEN, 100187907, COP1

Caption: Schematic representation of the KEGG pathway with significantly enriched differentially expressed proteins. In the figure, red indicates differentially up-regulated protein; green indicates differentially down-regulated protein; (A) Shown as differentially expressed protein-rich results in pathways in cancer. (B) Schematic representation of enrichment in the PI3K-AKT signaling pathway. (C) Schematic representation of enrichment in the p53 signaling pathway. (A higher resolution / colour version of this figure is available in the electronic copy of the article).
Paper: Proteomic Level Changes on Treatment in MCF-7/DDP Breast Cancer Drug-Resistant Cells. Gongshen Jin, et al. Anticancer Agents Med Chem. 2020 Apr;20(6):687-699. PMC7403652, F4
Pathway figure: KEGG pathway with significantly enriched differentially expressed proteins
